Curated chemical-gene interactions, Comparative Toxicogenomics Database
Organism: Homo sapiens

The compound results in increased activity of protein:
- AR (PMID 28377212)

Interactions in context:
- 2,2-bis(4-hydroxyphenyl)-1,1,1-trichloroethane inhibits the reaction [the compound binds to and results in increased activity of AR protein] (PMID 28009930)
- 4-cumylphenol inhibits the reaction [the compound binds to and results in increased activity of AR protein] (PMID 29162470)
- 4-tert-octylphenol inhibits the reaction [the compound binds to and results in increased activity of AR protein] (PMID 29162470)
- bisphenol A inhibits the reaction [the compound binds to and results in increased activity of AR protein] (PMID 28009930, 29162470)
- butylbenzyl phthalate inhibits the reaction [the compound binds to and results in increased activity of AR protein] (PMID 29162470)
- Chlordecone inhibits the reaction [the compound binds to and results in increased activity of AR protein] (PMID 29162470)
- Corticosterone inhibits the reaction [the compound binds to and results in increased activity of AR protein] (PMID 29162470)
- Coumestrol inhibits the reaction [the compound binds to and results in increased activity of AR protein] (PMID 29162470)
- Diethylstilbestrol inhibits the reaction [the compound binds to and results in increased activity of AR protein] (PMID 29162470)
- Estradiol inhibits the reaction [the compound binds to and results in increased activity of AR protein] (PMID 29162470)
- Ethinyl Estradiol inhibits the reaction [the compound binds to and results in increased activity of AR protein] (PMID 29162470)
- ethyl-p-hydroxybenzoate inhibits the reaction [the compound binds to and results in increased activity of AR protein] (PMID 29162470)
- Flutamide inhibits the reaction [the compound binds to and results in increased activity of AR protein] (PMID 28009930, 29162470)
- Flutamide metabolite inhibits the reaction [the compound binds to and results in increased activity of AR protein] (PMID 28009930)
- Genistein inhibits the reaction [the compound binds to and results in increased activity of AR protein] (PMID 29162470)
- Hexestrol inhibits the reaction [the compound binds to and results in increased activity of AR protein] (PMID 29162470)
- hydroxyflutamide inhibits the reaction [the compound binds to and results in increased activity of AR protein] (PMID 28009930)
- kaempferol inhibits the reaction [the compound binds to and results in increased activity of AR protein] (PMID 29162470)
- Ketoconazole inhibits the reaction [the compound binds to and results in increased activity of AR protein] (PMID 29162470)
- Linuron inhibits the reaction [the compound binds to and results in increased activity of AR protein] (PMID 29162470)
- Methoxychlor inhibits the reaction [the compound binds to and results in increased activity of AR protein] (PMID 28009930, 29162470)
- Methoxychlor inhibits the reaction [the compound results in increased activity of AR protein] (PMID 28377212)
- Methoxychlor metabolite inhibits the reaction [the compound binds to and results in increased activity of AR protein] (PMID 28009930)
- Reserpine inhibits the reaction [the compound binds to and results in increased activity of AR protein] (PMID 29162470)
- Spironolactone inhibits the reaction [the compound binds to and results in increased activity of AR protein] (PMID 29162470)
- the compound binds to and results in increased activity of AR protein (PMID 28009930, 29162470)
- Testosterone inhibits the reaction [the compound binds to and results in increased activity of AR protein] (PMID 29162470)
- vinclozolin inhibits the reaction [the compound binds to and results in increased activity of AR protein] (PMID 29162470)
- vinclozolin inhibits the reaction [the compound results in increased activity of AR protein] (PMID 28377212)

Effects on cell and tissue processes:
- [[Aroclors co-treated with Glutathione co-treated with Uridine Diphosphate Glucuronic Acid co-treated with Phosphoadenosine Phosphosulfate] results in increased xenobiotic metabolic process] inhibits the reaction [4-cumylphenol inhibits the reaction [the compound binds to and results in increased activity of AR protein]], in Bone and Bones, Cell Line, Tumor (PMID 29162470)
- [[Aroclors co-treated with Glutathione co-treated with Uridine Diphosphate Glucuronic Acid co-treated with Phosphoadenosine Phosphosulfate] results in increased xenobiotic metabolic process] inhibits the reaction [4-tert-octylphenol inhibits the reaction [the compound binds to and results in increased activity of AR protein]], in Bone and Bones, Cell Line, Tumor (PMID 29162470)
- [[Aroclors co-treated with Glutathione co-treated with Uridine Diphosphate Glucuronic Acid co-treated with Phosphoadenosine Phosphosulfate] results in increased xenobiotic metabolic process] inhibits the reaction [Aroclors promotes the reaction [Methoxychlor inhibits the reaction [the compound binds to and results in increased activity of AR protein]]], in Bone and Bones, Cell Line, Tumor (PMID 29162470)
- [[Aroclors co-treated with Glutathione co-treated with Uridine Diphosphate Glucuronic Acid co-treated with Phosphoadenosine Phosphosulfate] results in increased xenobiotic metabolic process] inhibits the reaction [bisphenol A inhibits the reaction [the compound binds to and results in increased activity of AR protein]], in Bone and Bones, Cell Line, Tumor (PMID 29162470)
- [[Aroclors co-treated with Glutathione co-treated with Uridine Diphosphate Glucuronic Acid co-treated with Phosphoadenosine Phosphosulfate] results in increased xenobiotic metabolic process] promotes the reaction [Aroclors inhibits the reaction [Testosterone inhibits the reaction [the compound binds to and results in increased activity of ESR1 protein]]], in Bone and Bones, Cell Line, Tumor (PMID 29162470)
- [Aroclors results in increased xenobiotic metabolic process] inhibits the reaction [butylbenzyl phthalate inhibits the reaction [the compound binds to and results in increased activity of AR protein]], in Bone and Bones, Cell Line, Tumor (PMID 29162470)
- [Aroclors results in increased xenobiotic metabolic process] inhibits the reaction [Estradiol inhibits the reaction [the compound binds to and results in increased activity of AR protein]], in Bone and Bones, Cell Line, Tumor (PMID 29162470)
- [Aroclors results in increased xenobiotic metabolic process] inhibits the reaction [ethyl-p-hydroxybenzoate inhibits the reaction [the compound binds to and results in increased activity of AR protein]], in Bone and Bones, Cell Line, Tumor (PMID 29162470)
- [Aroclors results in increased xenobiotic metabolic process] inhibits the reaction [Spironolactone inhibits the reaction [the compound binds to and results in increased activity of AR protein]], in Bone and Bones, Cell Line, Tumor (PMID 29162470)
- [Aroclors results in increased xenobiotic metabolic process] promotes the reaction [Flutamide inhibits the reaction [the compound binds to and results in increased activity of ESR1 protein]], in Bone and Bones, Cell Line, Tumor (PMID 29162470)

Compound: Stanozolol (MeSH D013197)
